1,2-dioctadec-11-enoyl-sn-glycerol 3-phosphate (cpd15527) in ModelSEED biochemistry

formula C39H72O8P, charge -1, mass 699.0

BiGG pa181

Formed in:
- H+ + Octadecenoyl-ACP + 1-octadec-11-enoyl-sn-glycerol 3-phosphate <=> ACP + 1,2-dioctadec-11-enoyl-sn-glycerol 3-phosphate (rxn08089, EC 2.3.1.51)
- H2O + CDP-1,2-dioctadec-11-enoylglycerol <=> CMP + H+ + 1,2-dioctadec-11-enoyl-sn-glycerol 3-phosphate (rxn08205, EC 3.6.1.26)
- H2O + cardiolipin tetraoctadec-11-enoyl <=> 1,2-dioctadec-11-enoyl-sn-glycerol 3-phosphate + Phosphatidylglycerol dioctadec-11-enoyl (rxn08225)
- ATP + 1,2-Diacyl-sn-glycerol dioctadec-11-enoyl <=> ADP + 1,2-dioctadec-11-enoyl-sn-glycerol 3-phosphate (rxn08300, EC 2.7.1.107)
- H2O [inside] + ATP [inside] + 1,2-dioctadec-11-enoyl-sn-glycerol 3-phosphate [inside] => ADP [inside] + Phosphate [inside] + H+ [inside] + 1,2-dioctadec-11-enoyl-sn-glycerol 3-phosphate [outside] (rxn09059)
Consumed in:
- CTP + 1,2-dioctadec-11-enoyl-sn-glycerol 3-phosphate <=> PPi + CDP-1,2-dioctadec-11-enoylglycerol (rxn08312, EC 2.7.7.41)
- H2O + 1,2-dioctadec-11-enoyl-sn-glycerol 3-phosphate <=> Phosphate + H+ + 1,2-Diacyl-sn-glycerol dioctadec-11-enoyl (rxn09068, EC 3.1.3.4)
- H2O + 1,2-dioctadec-11-enoyl-sn-glycerol 3-phosphate <=> H+ + octadecenoate + 2-octadec-11-enoyl-sn-glycerol 3-phosphate (rxn09129, EC 3.1.1.32)
- H2O + 1,2-dioctadec-11-enoyl-sn-glycerol 3-phosphate <=> H+ + octadecenoate + 1-octadec-11-enoyl-sn-glycerol 3-phosphate (rxn09150, EC 3.1.1.4)